Organism: Salmonella schwarzengrund (strain CVM19633)

Member: Cytochrome c-552, gene nrfA (SeSA_A4529), UniProt B4TRK5, EC 1.7.2.2
  6 Fe(III)-[cytochrome c] + NH4(+) + 2 H2O = 6 Fe(II)-[cytochrome c] + nitrite + 8 H(+) [RHEA:13089]
  Cofactors: Ca(2+), heme c
  Location: Periplasm
  Evidence for the pathway: by sequence model

Pathway: nitrate reduction (assimilation) (nitrogen metabolism) in Salmonella schwarzengrund (strain CVM19633).
